Biosynthesis of unsaturated fatty acids in Zymomonas mobilis
Subsystem of Zymomonas mobilis ZM4 (BioModels BIOMD0000001088), a genome-scale metabolic model of Zymomonas mobilis. It holds 3 reactions and 5 genes.
The model assigns no subsystems; reactions are grouped by the KEGG pathway of their KEGG reaction, so a group may be only a fragment of its pathway.

- NADH; DPNH; Reduced nicotinamide adenine dinucleotide + H+;Hydron + (2E)-Octadecenoyl-[acp]; trans-Octadec-2-enoyl-[acp] <=> NAD+; NAD; Nicotinamide adenine dinucleotide; DPN; Diphosphopyridine nucleotide; Nadide; beta-NAD+ + Octadecanoyl-[acyl-carrier protein]; Stearoyl-[acyl-carrier protein] in the cytoplasm. enoyl-[acyl-carrier protein] reductase I and II (EC 1.3.1.9), encoded by Q5NLU4 [ZMO1692] and Q5NLY4 [ZMO1652].
- H+;Hydron + Malonyl-[acyl-carrier protein]; Malonyl-[acp] + Hexadecanoyl-[acp]; Hexadecanoyl-[acyl-carrier protein]; Palmitoyl-[acyl-carrier protein] => CO2; Carbon dioxide + Acyl-carrier protein; ACP; [Acyl-carrier protein]; Holo-[acyl-carrier protein] + 3-Oxostearoyl-[acp]; 3-Oxooctadecanoyl-[acp]; beta-Ketostearoyl-[acp]; 3-Ketostearoyl-[acp] in the cytoplasm. 3-oxoacyl-[acyl-carrier-protein] synthase II (EC 2.3.1.179), encoded by Q5NN08 [ZMO1278].
- NADPH; TPNH; Reduced nicotinamide adenine dinucleotide phosphate + H+;Hydron + 3-Oxostearoyl-[acp]; 3-Oxooctadecanoyl-[acp]; beta-Ketostearoyl-[acp]; 3-Ketostearoyl-[acp] <=> NADP+; NADP; Nicotinamide adenine dinucleotide phosphate; beta-Nicotinamide adenine dinucleotide phosphate; TPN; Triphosphopyridine nucleotide; beta-NADP+ + (R)-3-Hydroxyoctadecanoyl-[acp]; (R)-3-Hydroxyoctadecanoyl-[acyl-carrier protein]; (R)-3-Hydroxystearoyl-[acp]; (R)-3-Hydroxystearoyl-[acyl-carrier protein] in the cytoplasm. 3-oxoacyl-[acyl-carrier protein] reductase, encoded by Q5NL40 [ZMO1946] or Q5NN64 [ZMO1222].